SEC23A (Homo sapiens): relations recorded in Comparative Toxicogenomics Database
Pathway Commons computed the links between genes from records about chemicals. Many just mean that two genes share a chemical or a treatment in the cited papers.

SEC23A has its expression controlled by FGF2 [PMID 37664457]; PPARG [PMID 16197558].
SEC23A has its state changed by AQP7 [PMID 11972053, 32406909]; AQP9 [PMID 11972053, 19341753, 32406909]; AS3MT [PMID 28537708, 32406909]; CTSL [PMID 23968587, 32406909]; GSTO1 [PMID 16930657, 32406909]; OGA; PNP [PMID 12928150, 19248796, 32406909]; SLCO1B1 [PMID 16479312, 32406909].
SEC23A is affected by 17beta-hydroxy-17-methylestra-4,9,11-trien-3-one [PMID 17220478]; 2-amino-14,16-dimethyloctadecan-3-ol [PMID 32044396]; Bisphenol B [PMID 34186270]; Cuprizon [PMID 34122009]; Delta(9)-tetrahydrocannabinol [PMID 29691375]; Gold [PMID 25523186]; LY294002 [PMID 12710931]; N(alpha)-methyl-L-tryptophan [PMID 31054353]; N-methyl-4-phenylpyridinium; aflatoxin B1 [PMID 30157460]; aristolochic acid A [PMID 33212167]; arsenite(3-) [PMID 32406909]; benzatropine [PMID 34122009]; benzo[a]pyrene [PMID 15034205, 32234424]; bisphenol A [PMID 31601247, 34186270, 37567409]; bisphenol F [PMID 34186270]; caffeine [PMID 11793227]; ciglitazone [PMID 16197558]; cyclosporin A [PMID 21163907]; doxorubicin [PMID 29803840]; entinostat [PMID 27188386]; enzyme inhibitor [PMID 23301498]; fulvestrant [PMID 31601247]; ivermectin [PMID 32959892]; microcystin-LR [PMID 27796937].
SEC23A is affected by ozone [PMID 35430440]; paracetamol [PMID 11793227, 21420995, 29067470]; rotenone [PMID 33512557]; thapsigargin [PMID 22378314]; thioacetamide [PMID 11793227, 34492290]; tunicamycin [PMID 22378314].
SEC23A is in a complex with G3BP1; NDRG1.